Possible Homo sapiens genes, matched automatically to the figure's text: PIM2, STAT3, JAK2, VCAM1, TNF

Caption: Enhanced expression of PIM2 in MM bone lesions. PIM2 is a novel pro-survival mediator for MM cells. Interaction with MM bone marrow microenvironment potentiates PIM2 expression in MM cells through activation of the JAK2/STAT3 pathway for IL-6 and the NF-κB pathway for TNF family cytokines, TNFα, BAFF, and APRIL, to promote MM cell growth and survival. At the same time, PIM2 is induced in osteoclasts and bone marrow stromal cells through the interaction with MM cells to cause bone destruction. Therefore, PIM2 is overexpressed in MM cells, and bone marrow microenvironment in MM appears to be an important therapeutic target.
Paper: Myeloma–Bone Interaction: A Vicious Cycle via TAK1–PIM2 Signaling. Takeshi Harada, et al. Cancers (Basel). 2021 Sep;13(17):4441. PMC8431187, F2
Pathway figure: Myeloma–Bone Interaction: A Vicious Cycle via TAK1–PIM2 Signaling
